Pathway: Secondary metabolite biosynthesis
Organism: Fusarium equiseti (Fusarium scirpi)

Class: Secondary metabolite biosynthesis

Member: NRPS-like oxidoreductase fscA, gene fscA, UniProt A0A823A1C6, EC 1.-.-.-, 6.3.2.-
  Cofactors: pantetheine 4'-phosphate
  Function: NRPS-like oxidoreductasee; part of the fragmented gene cluster that mediates the biosynthesis of fusarochromene, a tryptophan-derived metabolite closely related to a group of mycotoxins including fusarochromanone (PubMed:33107888). Within the pathway, fscA acts as an oxidoreductase that reduces the carboxyl group of 4-hydroxykyrunenine to primary alcohol (Probable). The first step of the pathway is the epimerization of L-tryptophan to D-tryptophan in the presence of the NRPS-like tryptophan epimerase fscC. D-tryptophan is subsequently hydroxylated by the tryptophan 6-hydroxylase fscE to yield 6-hydroxytryptophan. The pyrrole ring undergoes cleavaged by the tryptophan 2,3-dioxygenase fscD and is finally converted to 4-hydroxykyrunenine by the hydrolase fscH. The NRPS-like oxidoreductase fscA reduces the carboxyl group to primary alcohol and the DMATS-type prenyltransferase fscG performs prenylation, followed by the formation of a chromene ring catalyzed by the oxidoreductase fscI, which leads to desacetylfusarochromene. Epoxidation by fscF and rearrangement reactions of chromene double bonds convert compound desacetylfusarochromene to fusarochromanones. Although specific acetyltransferases were not found near the fsc gene cluster, several predicted enzymes containing the N-acetyltransferase superfamily domain are present in the genome of F.equiseti. These predicted enzymes may have the potential to convert desacetylfusarochromene to fusarochromene (Probable).
  Evidence for the pathway: curator inference (PMID:33107888)
Member: NRPS-like tryptophan epimerase fscC, gene fscC, UniProt A0A823A819, EC 5.1.-.-
  Cofactors: pantetheine 4'-phosphate
  Function: NRPS-like tryptophan epimerase; part of the fragmented gene cluster that mediates the biosynthesis of fusarochromene, a tryptophan-derived metabolite closely related to a group of mycotoxins including fusarochromanone (PubMed:33107888). Within the pathway, fscC catalyzes the first step via epimerization of L-tryptophan to provide the intermediate D-tryptophan (Probable). D-tryptophan is subsequently hydroxylated by the tryptophan 6-hydroxylase fscE to yield 6-hydroxytryptophan. The pyrrole ring undergoes cleavaged by the tryptophan 2,3-dioxygenase fscD and is finally converted to 4-hydroxykyrunenine by the hydrolase fscH. The NRPS-like oxidoreductase fscA reduces the carboxyl group to primary alcohol and the DMATS-type prenyltransferase fscG performs prenylation, followed by the formation of a chromene ring catalyzed by the oxidoreductase fscI, which leads to desacetylfusarochromene. Epoxidation by fscF and rearrangement reactions of chromene double bonds convert compound desacetylfusarochromene to fusarochromanones. Although specific acetyltransferases were not found near the fsc gene cluster, several predicted enzymes containing the N-acetyltransferase superfamily domain are present in the genome of F.equiseti. These predicted enzymes may have the potential to convert desacetylfusarochromene to fusarochromene (Probable).
  Evidence for the pathway: curator inference (PMID:33107888)
Member: 6-hydroxytryptophan 2,3-dioxygenase fscD, gene fscD, UniProt A0A823AAW6, EC 1.13.-.-
  Cofactors: heme
  Function: 6-hydroxytryptophan 2,3-dioxygenase; part of the fragmented gene cluster that mediates the biosynthesis of fusarochromene, a tryptophan-derived metabolite closely related to a group of mycotoxins including fusarochromanone (PubMed:33107888). Within the pathway, fscD is responsible of the cleavage of the pyrrole ring of 6-hydroxytryptophan (Probable). The first step of the pathway is the epimerization of L-tryptophan to D-tryptophan in the presence of the NRPS-like tryptophan epimerase fscC. D-tryptophan is subsequently hydroxylated by the tryptophan 6-hydroxylase fscE to yield 6-hydroxytryptophan. The pyrrole ring undergoes cleavaged by the tryptophan 2,3-dioxygenase fscD and is finally converted to 4-hydroxykyrunenine by the hydrolase fscH. The NRPS-like oxidoreductase fscA reduces the carboxyl group to primary alcohol and the DMATS-type prenyltransferase fscG performs prenylation, followed by the formation of a chromene ring catalyzed by the oxidoreductase fscI, which leads to desacetylfusarochromene. Epoxidation by fscF and rearrangement reactions of chromene double bonds convert compound desacetylfusarochromene to fusarochromanones. Although specific acetyltransferases were not found near the fsc gene cluster, several predicted enzymes containing the N-acetyltransferase superfamily domain are present in the genome of F.equiseti. These predicted enzymes may have the potential to convert desacetylfusarochromene to fusarochromene (Probable).
  Evidence for the pathway: curator inference (PMID:33107888)
Member: Tryptophan 6-hydroxylase fscE, gene fscE, UniProt A0A831A9C9, EC 1.-.-.-
  Cofactors: heme
  Location: Membrane; Single-pass membrane protein
  Function: Tryptophan 6-hydroxylase; part of the fragmented gene cluster that mediates the biosynthesis of fusarochromene, a tryptophan-derived metabolite closely related to a group of mycotoxins including fusarochromanone (PubMed:33107888). Within the pathway, fscE hydroxalates the first intermediate D-tryptophan to yield 6-hydroxytryptophan (Probable). The first step of the pathway is the epimerization of L-tryptophan to D-tryptophan in the presence of the NRPS-like tryptophan epimerase fscC. D-tryptophan is subsequently hydroxylated by the tryptophan 6-hydroxylase fscE to yield 6-hydroxytryptophan. The pyrrole ring undergoes cleavaged by the tryptophan 2,3-dioxygenase fscD and is finally converted to 4-hydroxykyrunenine by the hydrolase fscH. The NRPS-like oxidoreductase fscA reduces the carboxyl group to primary alcohol and the DMATS-type prenyltransferase fscG performs prenylation, followed by the formation of a chromene ring catalyzed by the oxidoreductase fscI, which leads to desacetylfusarochromene. Epoxidation by fscF and rearrangement reactions of chromene double bonds convert compound desacetylfusarochromene to fusarochromanones. Although specific acetyltransferases were not found near the fsc gene cluster, several predicted enzymes containing the N-acetyltransferase superfamily domain are present in the genome of F.equiseti. These predicted enzymes may have the potential to convert desacetylfusarochromene to fusarochromene (Probable).
  Evidence for the pathway: curator inference (PMID:33107888)
Member: Cytochrome P450 monooxygenase fscF, gene fscF, UniProt A0A823AE30, EC 1.-.-.-
  Cofactors: heme
  Location: Membrane; Single-pass membrane protein
  Function: Cytochrome P450 monooxygenase; part of the fragmented gene cluster that mediates the biosynthesis of fusarochromene, a tryptophan-derived metabolite closely related to a group of mycotoxins including fusarochromanone (PubMed:33107888). Within the pathway, fscF catalyzes the epoxidation of desacetylfusarochromene which opens the way to the production of fusarochromanones (Probable). The first step of the pathway is the epimerization of L-tryptophan to D-tryptophan in the presence of the NRPS-like tryptophan epimerase fscC. D-tryptophan is subsequently hydroxylated by the tryptophan 6-hydroxylase fscE to yield 6-hydroxytryptophan. The pyrrole ring undergoes cleavaged by the tryptophan 2,3-dioxygenase fscD and is finally converted to 4-hydroxykyrunenine by the hydrolase fscH. The NRPS-like oxidoreductase fscA reduces the carboxyl group to primary alcohol and the DMATS-type prenyltransferase fscG performs prenylation, followed by the formation of a chromene ring catalyzed by the oxidoreductase fscI, which leads to desacetylfusarochromene. Epoxidation by fscF and rearrangement reactions of chromene double bonds convert compound desacetylfusarochromene to fusarochromanones. Although specific acetyltransferases were not found near the fsc gene cluster, several predicted enzymes containing the N-acetyltransferase superfamily domain are present in the genome of F.equiseti. These predicted enzymes may have the potential to convert desacetylfusarochromene to fusarochromene (Probable).
  Evidence for the pathway: curator inference (PMID:33107888)
Member: DMATS-type prenyltransferase fscG, gene fscG, UniProt A0A823A8X6, EC 2.5.1.-
  Function: DMATS-type prenyltransferase; part of the fragmented gene cluster that mediates the biosynthesis of fusarochromene, a tryptophan-derived metabolite closely related to a group of mycotoxins including fusarochromanone (PubMed:33107888). Within the pathway, fscG catalyzes the prenylation of the primary alcohol produced by fscA which is necessary for the formation of the chromene ring by the oxidoreductase fscI (Probable). The first step of the pathway is the epimerization of L-tryptophan to D-tryptophan in the presence of the NRPS-like tryptophan epimerase fscC. D-tryptophan is subsequently hydroxylated by the tryptophan 6-hydroxylase fscE to yield 6-hydroxytryptophan. The pyrrole ring undergoes cleavaged by the tryptophan 2,3-dioxygenase fscD and is finally converted to 4-hydroxykyrunenine by the hydrolase fscH. The NRPS-like oxidoreductase fscA reduces the carboxyl group to primary alcohol and the DMATS-type prenyltransferase fscG performs prenylation, followed by the formation of a chromene ring catalyzed by the oxidoreductase fscI, which leads to desacetylfusarochromene. Epoxidation by fscF and rearrangement reactions of chromene double bonds convert compound desacetylfusarochromene to fusarochromanones. Although specific acetyltransferases were not found near the fsc gene cluster, several predicted enzymes containing the N-acetyltransferase superfamily domain are present in the genome of F.equiseti. These predicted enzymes may have the potential to convert desacetylfusarochromene to fusarochromene (Probable).
  Evidence for the pathway: curator inference (PMID:33107888)
Member: Kynurenine formamidase-like hydrolase fscH, gene fscH, UniProt A0A823A413, EC 3.5.1.-
  Function: Kynurenine formamidase-like hydrolase; part of the fragmented gene cluster that mediates the biosynthesis of fusarochromene, a tryptophan-derived metabolite closely related to a group of mycotoxins including fusarochromanone (PubMed:33107888). Within the pathway, fscH converts the product of fscD into 4-hydroxykyrunenine (Probable). The first step of the pathway is the epimerization of L-tryptophan to D-tryptophan in the presence of the NRPS-like tryptophan epimerase fscC. D-tryptophan is subsequently hydroxylated by the tryptophan 6-hydroxylase fscE to yield 6-hydroxytryptophan. The pyrrole ring undergoes cleavaged by the tryptophan 2,3-dioxygenase fscD and is finally converted to 4-hydroxykyrunenine by the hydrolase fscH. The NRPS-like oxidoreductase fscA reduces the carboxyl group to primary alcohol and the DMATS-type prenyltransferase fscG performs prenylation, followed by the formation of a chromene ring catalyzed by the oxidoreductase fscI, which leads to desacetylfusarochromene. Epoxidation by fscF and rearrangement reactions of chromene double bonds convert compound desacetylfusarochromene to fusarochromanones. Although specific acetyltransferases were not found near the fsc gene cluster, several predicted enzymes containing the N-acetyltransferase superfamily domain are present in the genome of F.equiseti. These predicted enzymes may have the potential to convert desacetylfusarochromene to fusarochromene (Probable).
  Evidence for the pathway: curator inference (PMID:33107888)
Member: Oxidoreductase fscI, gene fscI, UniProt A0A823A767, EC 1.1.1.-
  Function: Oxidoreductase; part of the fragmented gene cluster that mediates the biosynthesis of fusarochromene, a tryptophan-derived metabolite closely related to a group of mycotoxins including fusarochromanone (PubMed:33107888). Within the pathway, fscI catalyzes the formation of the chromene ring from the prenyl moity added by the prenyltransferase fscG (Probable). The first step of the pathway is the epimerization of L-tryptophan to D-tryptophan in the presence of the NRPS-like tryptophan epimerase fscC. D-tryptophan is subsequently hydroxylated by the tryptophan 6-hydroxylase fscE to yield 6-hydroxytryptophan. The pyrrole ring undergoes cleavaged by the tryptophan 2,3-dioxygenase fscD and is finally converted to 4-hydroxykyrunenine by the hydrolase fscH. The NRPS-like oxidoreductase fscA reduces the carboxyl group to primary alcohol and the DMATS-type prenyltransferase fscG performs prenylation, followed by the formation of a chromene ring catalyzed by the oxidoreductase fscI, which leads to desacetylfusarochromene. Epoxidation by fscF and rearrangement reactions of chromene double bonds convert compound desacetylfusarochromene to fusarochromanones. Although specific acetyltransferases were not found near the fsc gene cluster, several predicted enzymes containing the N-acetyltransferase superfamily domain are present in the genome of F.equiseti. These predicted enzymes may have the potential to convert desacetylfusarochromene to fusarochromene (Probable).
  Evidence for the pathway: curator inference (PMID:33107888)
Member: Aromatic peroxidase fscJ, gene fscJ, UniProt A0A823A0V1, EC 1.11.-.-
  Cofactors: heme b
  Function: Aromatic peroxidase; part of the fragmented gene cluster that mediates the biosynthesis of fusarochromene, a tryptophan-derived metabolite closely related to a group of mycotoxins including fusarochromanone (PubMed:33107888). The role of fscJ within the pathway has not been identified yet (Probable). The first step of the pathway is the epimerization of L-tryptophan to D-tryptophan in the presence of the NRPS-like tryptophan epimerase fscC. D-tryptophan is subsequently hydroxylated by the tryptophan 6-hydroxylase fscE to yield 6-hydroxytryptophan. The pyrrole ring undergoes cleavaged by the tryptophan 2,3-dioxygenase fscD and is finally converted to 4-hydroxykyrunenine by the hydrolase fscH. The NRPS-like oxidoreductase fscA reduces the carboxyl group to primary alcohol and the DMATS-type prenyltransferase fscG performs prenylation, followed by the formation of a chromene ring catalyzed by the oxidoreductase fscI, which leads to desacetylfusarochromene. Epoxidation by fscF and rearrangement reactions of chromene double bonds convert compound desacetylfusarochromene to fusarochromanones. Although specific acetyltransferases were not found near the fsc gene cluster, several predicted enzymes containing the N-acetyltransferase superfamily domain are present in the genome of F.equiseti. These predicted enzymes may have the potential to convert desacetylfusarochromene to fusarochromene (Probable).
  Evidence for the pathway: curator inference (PMID:33107888)
